Ranbp9 (MGI:MGI:1928741)
Organism: Mus musculus
Type: Gene Ontology causal activity model

Annotated activities:
- Ranbp9 has protein binding; input Mael; occurs in testis [physical interaction: PMID 16787967]
- Ranbp9 has protein binding; input Ddx4 [physical interaction: PMID 14648869]
- Ranbp9 has small GTPase binding [sequence orthology: PMID 11470507]
Other statements:
- Ranbp9 (located in cytoplasm) [direct assay: PMID 14648869]
- Ranbp9 (located in not centrosome) [sequence orthology: PMID 11470507]
- Ranbp9 (located in nucleus) [sequence orthology: PMID 11470507]